Caption: MAPK cascades as central signaling components in citrus pathogen defense. Upregulated genes in rough lemon are shown in green, and upregulated genes in sweet orange are shown in orange.
Paper: Reprogramming of a defense signaling pathway in rough lemon and sweet orange is a critical element of the early response to ‘Candidatus Liberibacter asiaticus’. Qibin Yu, et al. Hortic Res. 2017;4:17063. PMC5705785, F5
Pathway figure: MAPK cascades as central signaling components in citrus pathogen defense
